One subsystem of Larocque2014 - Metabolic reconstruction of Clostridium difficile pathogenic strain 630 (iMLTC806cdf) (BioModels MODEL1409240004), a genome-scale metabolic model of Clostridioides difficile 630: 12 reactions.

reaction | equation | compartment | EC | gene rule | PMID
glycerol dehydrogenase (NAD+) | glycerol + NAD+ <=> D-glyceraldehyde + NADH + H+ | cytosol | 1.1.1.2, 1.1.1.21, 1.1.1.72 | - | -
glycerol dehydrogenase (NADP+) | glycerol + NADP+ <=> D-glyceraldehyde + H+ + NADPH | cytosol | 1.1.1.2, 1.1.1.21, 1.1.1.72 | - | -
aldehyde dehydrogenase (NAD+) | H2O + NAD+ + D-glyceraldehyde <=> NADH + H+ + D-glycerate | cytosol | 1.2.1.3 | - | -
palmitate biosynthesis | acetyl-CoA + 7 NADH + 14 H+ + 7 NADPH + 7 malonyl[acp] <=> CoA + 6 H2O + 7 CO2 + 7 NAD+ + 7 NADP+ + 7 holo[acp] + palmitate | cytosol | 3.1.2.14, 1.3.1.9, 4.2.1.61, 1.1.1.100, 2.3.1.41, 4.2.1.59, 4.2.1.58 | - | -
Acyl-CoA thioesterase | CoA + ATP + palmitate => H2O + 2 phosphate + long-chain acyl-CoA + AMP | cytosol | 3.1.2.20 | - | -
acyl-CoA:1-acyl-sn-glycerol-3-phosphate 2-O-acyltransferase | long-chain acyl-CoA + 1-acyl-sn-glycerol-3-phosphate => CoA + phosphatidate | cytosol | 2.3.1.51 | - | -
diacylglycerol kinase | ADP + phosphatidate => ATP + 1,2-Diacyl-sn-glycerol | cytosol | 2.7.1.107 | - | -
1,2-diacylglycerol 3-glucosyltransferase | UDP-D-glucose + 1,2-Diacyl-sn-glycerol <=> UDP + 3-D-glucosyl-1,2-diacylglycerol | cytosol | 2.4.1.157 | - | -
hexosyltransferase | 3-D-glucosyl-1,2-diacylglycerol + UDP-D-glucose <=> UDP + diglucosyl-diacylglycerol | cytosol | 2.4.1.208 | - | -
phosphatidylglycerol-membrane-oligosaccharide | diglucosyl-diacylglycerol + L-1-phosphatidyl-glycerol <=> 1,2-Diacyl-sn-glycerol + glycerophosphoglycoglycerolipid | cytosol | 2.7.8.20 | - | -
UDP-N-acetylmuramoyl-L-alanyl-D-glutamyl-meso-2,6-diaminoheptanedioate:D-alanyl-D-alanine ligase | ATP + D-alanyl-D-alanine + UDP-N-acetylmuramoyl-L-alanyl-D-glutamyl-meso-2,6-diaminopimelate => phosphate + ADP + UDP-N-acetylmuramoyl-L-alanyl-D-glutamyl-meso-2,6-diaminopimelyl-D-alanyl-D-alanine | cytosol | 6.3.2.10 | - | -
glycerol kinase | ATP + glycerol => ADP + sn-glycerol-3-phosphate | cytosol | 2.7.1.30 | - | -

Subsystem: Glycerolipid metabolism